Curated chemical-gene interactions, Comparative Toxicogenomics Database
Organism: Micropogonias undulatus

The compound binds to protein:
- ESR1, ESR2A, ESR2B (PMID 15001543)

Compound: Fulvestrant (MeSH D000077267)
